RHEA:71051: L-leucine(out) + L-methionine(in) = L-leucine(in) + L-methionine(out)

Left side:
- L-leucine [L-leucine zwitterion] (outside): CHEBI:57427; formula C6H13NO2, charge 0; SMILES CC(C)C[C@H]([NH3+])C(=O)[O-]
- L-methionine [L-methionine zwitterion] (inside): CHEBI:57844; formula C5H11NO2S, charge 0; SMILES CSCC[C@H]([NH3+])C(=O)[O-]
Right side:
- L-leucine [L-leucine zwitterion] (inside): CHEBI:57427; formula C6H13NO2, charge 0; SMILES CC(C)C[C@H]([NH3+])C(=O)[O-]
- L-methionine [L-methionine zwitterion] (outside): CHEBI:57844; formula C5H11NO2S, charge 0; SMILES CSCC[C@H]([NH3+])C(=O)[O-]
Reaction SMILES (left to right): CC(C)C[C@H]([NH3+])C(=O)[O-].CSCC[C@H]([NH3+])C(=O)[O-]>>CC(C)C[C@H]([NH3+])C(=O)[O-].CSCC[C@H]([NH3+])C(=O)[O-]
Status: approved, transport across a membrane, chemically balanced.

Enzymes curated in Swiss-Prot (9 proteins, 5 organisms):
- Homo sapiens (Human): SLC7A5, Large neutral amino acids transporter small subunit 1 (Q01650; experimental; PMID:12117417); SLC7A8, Large neutral amino acids transporter small subunit 2 (Q9UHI5; experimental; PMID:12117417)
- Mus musculus (Mouse): Slc7a8, Large neutral amino acids transporter small subunit 2 (Q9QXW9; by similarity); Slc7a5, Large neutral amino acids transporter small subunit 1 (Q9Z127; by similarity)
- Oryctolagus cuniculus (Rabbit): SLC7A5, Large neutral amino acids transporter small subunit 1 (Q7YQK4; by similarity); SLC7A8, Large neutral amino acids transporter small subunit 2 (Q9N1Q4; by similarity)
- Pongo abelii (Sumatran orangutan) (Pongo pygmaeus abelii): SLC7A8, Large neutral amino acids transporter small subunit 2 (Q5RAE3; by similarity)
- Rattus norvegicus (Rat): Slc7a5, Large neutral amino acids transporter small subunit 1 (Q63016; by similarity); Slc7a8, Large neutral amino acids transporter small subunit 2 (Q9WVR6; by similarity)

Literature: PMID:12117417
